SynGO synapse annotation of PRNP
Organism: Mesocricetus auratus
Type: Gene Ontology causal activity model
Rationale: "Fig. 1 (a) Electron microscopic immunodetection of PrPc (prion protein, PRNP) in hamster hipppocampus synapse. (b and c) Colocalization with synaptophysin (PrPc 10 nm gold paricles/synaptophysin 5 nm gold particles)". Experimental description: "Fig. 1 (a) Electron microscopic immunodetection of PrPc in hamster hipppocampus synapse"
Gene products: PRNP

Annotated activities:
1. activity of PRNP [PMID 12067470]
   occurs in: presynapse [PMID 12067470]